MNXR95738: Aldehyde dehydrogenase pentadecanal NAD

Reaction: NADH + pentadecanoate + 2 H(+) = pentadecanal + NAD(+) + H2O
Mass and charge balanced.
Compounds:
- NADH (MNXM10; chebi:57945), C21H27N7O14P2, charge -2, SMILES NC(=O)C1=CN([C@@H]2O[C@H](COP(=O)([O-])OP(=O)([O-])OC[C@H]3O[C@@H](N4C=NC5=C4N=CN=C5N)[C@H](O)[C@@H]3O)[C@@H](O)[C@H]2O)C=CC1
- pentadecanoate (MNXM12597; chebi:78795), C15H29O2, charge -1, SMILES CCCCCCCCCCCCCCC(=O)[O-]
- H(+) (MNXM1; mnx:PROTON), H, charge 1, SMILES [H+]
- pentadecanal (MNXM4079; chebi:17302), C15H30O, charge 0, SMILES CCCCCCCCCCCCCCC=O
- NAD(+) (MNXM8; chebi:57540), C21H26N7O14P2, charge -1, SMILES NC(=O)C1=CC=C[N+]([C@@H]2O[C@H](COP(=O)([O-])OP(=O)([O-])OC[C@H]3O[C@@H](N4C=NC5=C4N=CN=C5N)[C@H](O)[C@@H]3O)[C@@H](O)[C@H]2O)=C1
- H2O (WATER; mnx:WATER), H2O, charge 0, SMILES [H]O[H]
EC numbers: 1.2.1.48 (long-chain-aldehyde dehydrogenase)

The same reaction in each source database:
- BiGG ALDD15 (Aldehyde dehydrogenase pentadecanal NAD): 2 H+ + Nicotinamide adenine dinucleotide - reduced + Pentadecanoate  C150  C15H29O2 = H2O H2O + Nicotinamide adenine dinucleotide + Pentadecanal C15H30O
- SABIO-RK 6802: NAD+ + H2O + Pentadecanal = NADH + H+ + Pentadecanoic acid
